# 7,8-diamino-pelargonic acid aminotransferase (BIO3, UniProt P50277)

Organism: Saccharomyces cerevisiae S288C
EC: 2.6.1.62

## Reactions catalysed
Polyethylene glycol + S-Adenosylmethionine <=> Diaminopimelic acid + S-Adenosyl-4-methylthio-2-oxobutanoate

## Function
Catalyzes the transfer of the alpha-amino group from S-adenosyl-L-methionine (SAM) to 7-keto-8-aminopelargonic acid (KAPA) to form 7,8-diaminopelargonic acid (DAPA). It is the only animotransferase known to utilize SAM as an amino donor.